Curated chemical-gene interactions, Comparative Toxicogenomics Database
Organism: Ovis aries

Interactions in context:
- the compound inhibits the reaction [Sodium Salicylate inhibits the reaction [PTGS1 protein results in increased metabolism of Arachidonic Acid]] (PMID 12538810)
- the compound inhibits the reaction [Sodium Salicylate results in decreased activity of PTGS1 protein] (PMID 12538810)
- Manganese inhibits the reaction [the compound inhibits the reaction [Sodium Salicylate results in decreased activity of PTGS1 protein]] (PMID 12538810)

Compound: 12-HPETE (MeSH C021201)
